Subunit: TULP1
Organism: Homo sapiens

Complexes listed under this subunit:
- TULP1 x2 [PDB; PDB:2fim, PDB:3c5n]